A KEGG ortholog group

## Reactions catalysed
* Precorrin 2 + NAD+ <=> Sirohydrochlorin + NADH + H+ (R03947)

## Pathways
* Porphyrin metabolism (map00860)
* Metabolic pathways (map01100)
* Biosynthesis of secondary metabolites (map01110)
* Biosynthesis of cofactors (map01240)

## Modules
* Siroheme biosynthesis, glutamyl-tRNA => siroheme (M00846)
* Cobalamin biosynthesis, anaerobic, uroporphyrinogen III => sirohydrochlorin => cobyrinate a,c-diamide (M00924)

## Functional classification
* Enzymes > 1. Oxidoreductases > 1.3  Acting on the CH-CH group of donors > 1.3.1  With NAD+ or NADP+ as acceptor > 1.3.1.76  this ortholog

This ortholog is precorrin-2 dehydrogenase.
KEGG ortholog K24866
Symbol: sirC
EC: 1.3.1.76

## Genes in model organisms
* Bacillus subtilis subsp. subtilis 168: sirC

## Cross-references
* COG: COG1648
* GO: 0043115

## References
* Raux E et al. Identification and functional analysis of enzymes required for precorrin-2 dehydrogenation and metal ion insertion in the biosynthesis of sirohaem and cobalamin in Bacillus megaterium. Biochem J 370:505-16 (2003) doi:10.1042/BJ20021443
* Schubert HL et al. Structure and function of SirC from Bacillus megaterium: a metal-binding precorrin-2 dehydrogenase. Biochem J 415:257-63 (2008) doi:10.1042/BJ20080785
